Pathway: protoporphyrin-IX biosynthesis
Organism: Mycobacterium tuberculosis (strain ATCC 25177 / H37Ra)

Class: Porphyrin-containing compound metabolism

Sub-pathway: 5-aminolevulinate from L-glutamyl-tRNA(Glu)
Step 1 of 2: Glutamyl-tRNA reductase, gene hemA (MRA_0516), UniProt A5TZN9, EC 1.2.1.70
  (S)-4-amino-5-oxopentanoate + tRNA(Glu) + NADP(+) = L-glutamyl-tRNA(Glu) + NADPH + H(+) [RHEA:12344]
  Function: Catalyzes the NADPH-dependent reduction of glutamyl-tRNA(Glu) to glutamate 1-semialdehyde (GSA).
  Evidence for the pathway: by sequence model
Step 2 of 2: Glutamate-1-semialdehyde 2,1-aminomutase, gene hemL (MRA_0531), UniProt A5TZQ4, EC 5.4.3.8
  (S)-4-amino-5-oxopentanoate = 5-aminolevulinate [RHEA:14265]
  Cofactors: pyridoxal 5'-phosphate
  Location: Cytoplasm
  Evidence for the pathway: by sequence model

Sub-pathway: coproporphyrinogen-III from 5-aminolevulinate
Step 2 of 4: Porphobilinogen deaminase, gene hemC (MRA_0517), UniProt A5TZP0, EC 2.5.1.61
  4 porphobilinogen + H2O = hydroxymethylbilane + 4 NH4(+) [RHEA:13185]
  Cofactors: dipyrromethane
  Evidence for the pathway: by sequence model
Step 4 of 4: Uroporphyrinogen decarboxylase, gene hemE (MRA_2706), UniProt A5U630, EC 4.1.1.37
  uroporphyrinogen III + 4 H(+) = coproporphyrinogen III + 4 CO2 [RHEA:19865]
  Location: Cytoplasm
  Evidence for the pathway: by sequence model
